Organism: Xylella fastidiosa (strain 9a5c)

Sub-pathway: precorrin-2 from uroporphyrinogen III
Step 1 of 1: Siroheme synthase, gene cysG (XF_0832), UniProt Q9PF46, EC 2.1.1.107, 1.3.1.76, 4.99.1.4
  uroporphyrinogen III + 2 S-adenosyl-L-methionine = precorrin-2 + 2 S-adenosyl-L-homocysteine + H(+) [RHEA:32459]
  precorrin-2 + NAD(+) = sirohydrochlorin + NADH + 2 H(+) [RHEA:15613]
  siroheme + 2 H(+) = sirohydrochlorin + Fe(2+) [RHEA:24360]
  Function: Multifunctional enzyme that catalyzes the SAM-dependent methylations of uroporphyrinogen III at position C-2 and C-7 to form precorrin-2 via precorrin-1. Then it catalyzes the NAD-dependent ring dehydrogenation of precorrin-2 to yield sirohydrochlorin. Finally, it catalyzes the ferrochelation of sirohydrochlorin to yield siroheme.
  Evidence for the pathway: by sequence model

Sub-pathway: sirohydrochlorin from precorrin-2
Step 1 of 1: Siroheme synthase, gene cysG (XF_0832), UniProt Q9PF46, EC 2.1.1.107, 1.3.1.76, 4.99.1.4
  uroporphyrinogen III + 2 S-adenosyl-L-methionine = precorrin-2 + 2 S-adenosyl-L-homocysteine + H(+) [RHEA:32459]
  precorrin-2 + NAD(+) = sirohydrochlorin + NADH + 2 H(+) [RHEA:15613]
  siroheme + 2 H(+) = sirohydrochlorin + Fe(2+) [RHEA:24360]
  Evidence for the pathway: by sequence model

Sub-pathway: siroheme from sirohydrochlorin
Step 1 of 1: Siroheme synthase, gene cysG (XF_0832), UniProt Q9PF46, EC 2.1.1.107, 1.3.1.76, 4.99.1.4
  uroporphyrinogen III + 2 S-adenosyl-L-methionine = precorrin-2 + 2 S-adenosyl-L-homocysteine + H(+) [RHEA:32459]
  precorrin-2 + NAD(+) = sirohydrochlorin + NADH + 2 H(+) [RHEA:15613]
  siroheme + 2 H(+) = sirohydrochlorin + Fe(2+) [RHEA:24360]
  Evidence for the pathway: by sequence model

Pathway: siroheme biosynthesis (porphyrin-containing compound metabolism) in Xylella fastidiosa (strain 9a5c).
